Organism: Drosophila melanogaster

Receptors in cell-cell communication lists:
babo (Receptor protein serine/threonine kinase babo): listed by FlyPhoneDB, FlyPhoneDB2; TGF beta signaling pathway; high rank; annotation
put (Receptor protein serine/threonine kinase put): listed by FlyPhoneDB, FlyPhoneDB2; TGF beta signaling pathway; high rank; annotation
sax: listed by FlyPhoneDB, FlyPhoneDB2; TGF beta signaling pathway; high rank; annotation
tkv: listed by FlyPhoneDB, FlyPhoneDB2; TGF beta signaling pathway; high rank; annotation
wit: listed by FlyPhoneDB, FlyPhoneDB2; TGF beta signaling pathway; high rank; annotation
Ret: listed by FlyPhoneDB2; other; moderate rank; prediction

Ligand: mav